Activation of phenylpropanoid-biosynthesis pathway in response to cold storage
Transcriptome Dynamics in Mango Fruit Peel Reveals Mechanisms of Chilling Stress. Velu Sivankalyani, et al. Front Plant Sci. 2016;7:1579. PMC5072284, F6

Activation of phenylpropanoid-biosynthesis pathway in response to cold storage. (A) Major connections of phenylalanine biosynthesis to phenylpropanoid-, flavonoid-, and lignin-biosynthesis pathways based on the KEGG pathway mapper. Genes circled in red are significantly upregulated during cold storage at 5°C. (B) Expression heat map of genes related to phenylpropanoid-biosynthesis pathway at two different storage temperatures (5 and 12°C) at different sampling times (2, 7, and 14 days). Z-scores represent rescaled log fold change values. Abbreviations, transcript identification and expression profile are described in Supplementary Table .

Candidate Homo sapiens genes, from OCR of the figure and alias matching: CAD, SKI, FH, PSC, CS, COMT
